ITGAV-ITGB5-ADAM9 complex

Organism: Homo sapiens

Subunits
Disintegrin and metalloproteinase domain-containing protein 9 (ADAM9, UniProt Q13443), EC 3.4.24.-. Probable zinc protease. May mediate cell-cell or cell- matrix interactions. Isoform 2 displays alpha-secretase activity for APP
Integrin alpha-V (ITGAV, UniProt P06756). The alpha-V (ITGAV) integrins are receptors for vitronectin, cytotactin, fibronectin, fibrinogen, laminin, matrix metalloproteinase-2, osteopontin, osteomodulin, prothrombin, thrombospondin and vWF. They recognize the sequence R-G-D in a wide array of ligands. In case of HIV-1 infection, the interaction with extracellular viral Tat protein seems to enhance angiogenesis in Kaposi's sarcoma lesions.
Integrin beta-5 (ITGB5, UniProt P18084). Integrin alpha-V/beta-5 (ITGAV:ITGB5) is a receptor for fibronectin. It recognizes the sequence R-G-D in its ligand.